Module M56.43: oxidative phosphorylation
Escherichia coli str. K-12 substr. MG1655, Abasy Atlas

Enriched processes: oxidative phosphorylation (GO:0006119, q = 1.7e-04); aerobic electron transport chain (GO:0019646, q = 7.7e-04)
Method: natural decomposition of the regulatory network into locally independent modules

Genes:
- cydA: cytochrome bd-I terminal oxidase subunit I
- cydB: cytochrome bd-I terminal oxidase subunit II
- hypT: HypT transcriptional dual regulator
